Complex: Epo-R-IP(3)R type II-TRPC2 complex
Species: Mus musculus
Database: CORUM
Description: Mutant analysis data demonstrates a requirement for IP(3)R binding domains in Epo-modulated Ca 2+ influx through TRPC2.
Functions: cation transmembrane transporter activity; cation transport; channel activity; plasma membrane
Purification: coimmunoprecipitation
Reference: PMID 15329338

Subunits (3):
- Epor (erythropoietin receptor): Erythropoietin receptor
- Itpr2 (inositol 1,4,5-triphosphate receptor 2): Inositol 1,4,5-trisphosphate receptor type 2
- Trpc2 (transient receptor potential cation channel, subfamily C, member 2): Short transient receptor potential channel 2
